EC 1.14.19.61: dihydrorhizobitoxine desaturase

Reaction catalysed:
- dihydrorhizobitoxine + 2 reduced [2Fe-2S]-[ferredoxin] + O2 + 2 H(+) = rhizobitoxine + 2 oxidized [2Fe-2S]-[ferredoxin] + 2 H2O
Comments:
- The enzyme, characterized from the bacterium Bradyrhizobium elkanii, catalyzes the final step in the biosynthesis of the nodulation enhancer compound rhizobitoxine.
Class: Oxidoreductases (EC 1.-.-.-) > Acting on paired donors, with incorporation or reduction of molecular oxygen. The oxygen incorporated need not be derived from O2 (EC 1.14.-.-) > With oxidation of a pair of donors resulting in the reduction of molecular oxygen to two molecules of water (EC 1.14.19.-)
Rhea reactions: dihydrorhizobitoxine + 2 reduced [2Fe-2S]-[ferredoxin] + O2 + 2 H(+) = rhizobitoxine + 2 oxidized [2Fe-2S]-[ferredoxin] + 2 H2O (RHEA:56684)

Swiss-Prot proteins (1 in 1 organisms):
- Bradyrhizobium elkanii: rtxC (Q93HS4)
